EC 3.2.1.176: cellulose 1,4-beta-cellobiosidase (reducing end) (BRENDA) (part 6 of 6)

Hayashida, S.; Mo, K.; Hosoda, A. Production and characteristics of avicel-digesting and non-avicel-digesting cellobiohydrolases from Aspergillus ficum (1988), Appl. Environ. Microbiol., 54, 1523-1529 .
Organisms: Aspergillus ficuum
Substrates and products: avicel + H2O -> cellobiose + ?; cellohexaose + H2O -> cellobiose + cellotetraose; cellooligosaccharide + H2O -> cellobiose (degree of polymerization is 25); cellopentaose + H2O -> cellobiose + ?; cellotetraose + H2O -> 2 cellobiose; cellotriose + H2O -> cellobiose + D-glucose; cellulose powder + H2O -> cellobiose + ?; cotton + H2O -> cellobiose + ?
Post-translational modification: glycoprotein (10.7% carbohydrate content)
Subunits: x * 128000, SDS-PAGE
Thermal stability: 65 °C (10 min, 65% residual activity)
Names used: CBH I

Tuohy, M.G.; Walsh, D.J.; Murray, P.G.; Claeyssens, M.; Cuffe, M.M.; Savage, A.V.; Coughlan, M.P. Kinetic parameters and mode of action of the cellobiohydrolases produced by Talaromyces emersonii (2002), Biochim. Biophys. Acta, 1596, 366-380 .
Organisms: Rasamsonia emersonii
Protein: cbh1 (Q8TFL9) (cbh1 (Q8TFL9): isoform Cbh Ia)
Substrates and products: 2-chloro-4-nitrophenyl-beta-D-cellotrioside + H2O -> 2-chloro-4-nitrophenol + ?; 4-nitrophenyl beta-D-cellobioside + H2O -> 4-nitrophenol + cellobiose; 4-nitrophenyl-beta-D-lactoside -> 4-nitrophenol + lactose; avicel + H2O -> cellobiose + ?; cellulose + H2O -> cellobiose + ?; no hydrolysis of a soluble cellulose derivative and barley (1-3),(1-4)-beta-D-glucan
Inhibitors (-): cellobiose (competitive; competitive); lactose (competitive; competitive)
Ki: 0.18 mM for cellobiose (pH 5.0, 50°C); 0.34 mM for lactose (pH 5.0, 50°C); 2.5 mM for cellobiose (pH 5.0, 50°C); 18.2 mM for lactose (pH 5.0, 50°C)
KM: 3.7 mM for 4-nitrophenyl-beta-D-lactoside (pH 5, 50°C); 10.7 mM for 4-nitrophenyl-beta-D-lactoside (pH 5, 50°C)
kcat: 13.4 s-1 for 4-nitrophenyl-beta-D-lactoside (pH 5.0, 50°C)
Specific activity: 1.1 µmol/min/mg (substrate 4-nitrophenyl-beta-lactoside, pH 5, 50°C); 2.5 µmol/min/mg (substrate 4-nitrophenyl-beta-lactoside, pH 5, 50°C); 24.8 µmol/min/mg (substrate avicel, pH 5, 50°C)
Post-translational modification: glycoprotein (36-38% carbohydrate content)
Subunits: x * 56330, SDS-PAGE; x * 66100, SDS-PAGE
pH optimum: 3.6; 4.1
Temperature optimum: 66 °C; 78 °C
pI: 4.2
Thermal stability: 80 °C (half-life 34 min); 80 °C (half-life 68 min)
Names used: CBH Ib

Guo, J.; Catchmark, J.M. Binding specificity and thermodynamics of cellulose-binding modules from Trichoderma reesei Cel7A and Cel6A (2013), Biomacromolecules, 14, 1268-1277 .
Organisms: Trichoderma reesei
Substrates and products: Avicel PH101 + H2O -> cellobiose + ?; cellulose nanowhisker + H2O -> cellobiose + ? (crystalline portion of cellulose); binding constant to crystalline cellulose nanowhiskers is about 100000 per M for CBMCel7A. For Avicel, lower binding constants are observed, and weak binding to phosphoric acid swollen cellulose. No binding of cellooligosaccharides of less than two glucose units; the catalytic domain of CBMCel7A hydrolyzes cellulose from the reducing ends. When the whole enzyme is aligned with the cellulose chain, the binding domain may recognize and bind to the nonreducing end other than the reducing end, and help to accommodate catalytic module to the reducing ends; phosphoric acid swollen cellulose + H2O -> cellobiose + ?
Cloning: expression in Escherichia coli
Names used: Cel7A

Zhang, Y.H.; Lynd, L.R. A functionally based model for hydrolysis of cellulose by fungal cellulase (2006), Biotechnol. Bioeng., 94, 888-898 .
Organisms: Trichoderma reesei
Substrates and products: avicel + H2O -> ?; cellulose + H2O -> ? (functionally based kinetic model for enzymatic hydrolysis of pure cellulose); cotton + H2O -> ?; filter paper + H2O -> ?
Names used: Cel7A; cellobiohydrolase II

Rosgaard, L.; Pedersen, S.; Langston, J.; Akerhielm, D.; Cherry, J.R.; Meyer, A.S. Evaluation of minimal Trichoderma reesei cellulase mixtures on differently pretreated Barley straw substrates (2007), Biotechnol. Prog., 23, 1270-1276 .
Organisms: Trichoderma reesei
Substrates and products: barley straw + H2O -> ? (investigation of the action of the commercial cellulase product Celluclast 1.5 (a mixture of different cellulases), derived from Trichoderma reesei on barley straw)
Cloning: expressed in Fusarium venenatum
Purification: Q-Sepharose Fast-Flow column chromatography and Mono Q column chromatography
Names used: CBHI; Cel7A

Wang, M.; Ma, Y.; Li, L.; Wang, B.; Wei, X.; Zhang, M.; Wang, J.; Cui, Q.; Li, Z.; Xu, H. The diversity of glycosylation of cellobiohydrolase I from Trichoderma reesei determined with mass spectrometry (2019), Biochem. Biophys. Res. Commun., 508, 818-824 .
Organisms: Trichoderma reesei, Trichoderma reesei QM9414, Trichoderma reesei RUT C-30
Post-translational modification: glycoprotein (there are four N-glycosylation sites at N270, N384, N45 and N64. N45 and N64 are N-glycosylated with high mannose type glycans. The catalytic domain of the enzyme is extensively O-glycosylated with hexoses and N-acetylhexosamines. There are several glycosylation sites (such as T383, S8, and S46) at the openings of the substrate-binding tunnel, and potentially involve in the binding of cellulose) [Trichoderma reesei]
Purification: Sephacryl S-200 gel filtration [Trichoderma reesei]
Names used: CBHI [Trichoderma reesei]; cellobiohydrolase I [Trichoderma reesei]

Du, J.; Zhang, X.; Li, X.; Zhao, J.; Liu, G.; Gao, B.; Qu, Y. The cellulose binding region in Trichoderma reesei cellobiohydrolase I has a higher capacity in improving crystalline cellulose degradation than that of Penicillium oxalicum (2018), Biores. Technol., 266, 19-25 .
Organisms: Penicillium oxalicum, Penicillium oxalicum 114-2, Trichoderma reesei, Trichoderma reesei SN1
Protein: PDE_07945 (S7ZRD6) [Penicillium oxalicum, Penicillium oxalicum 114-2]; cel7a (G0RVK1) [Trichoderma reesei, Trichoderma reesei SN1]
Substrates and products: avicel + H2O -> ? [Trichoderma reesei, Penicillium oxalicum, Trichoderma reesei SN1, Penicillium oxalicum 114-2]; corncob residue + H2O -> ? [Trichoderma reesei, Penicillium oxalicum, Trichoderma reesei SN1, Penicillium oxalicum 114-2]
Names used: CBHI [Trichoderma reesei, Penicillium oxalicum]; cellobiohydrolase I [Trichoderma reesei, Penicillium oxalicum]

Petrasek, Z.; Eibinger, M.; Nidetzky, B. Modeling the activity burst in the initial phase of cellulose hydrolysis by the processive cellobiohydrolase Cel7A (2019), Biotechnol. Bioeng., 116, 515-525 .
Organisms: Trichoderma reesei
Natural substrates and products: cellulose + H2O -> cellobiose + ?
Names used: Cel7A; cellobiohydrolase

Xu, Q.; Alahuhta, M.; Wei, H.; Knoshaug, E.P.; Wang, W.; Baker, J.O.; Vander Wall, T.; Himmel, M.E.; Zhang, M. Expression of an endoglucanase-cellobiohydrolase fusion protein in Saccharomyces cerevisiae, Yarrowia lipolytica, and Lipomyces starkeyi (2018), Biotechnol. Biofuels, 11, 322 .
Organisms: Trichoderma reesei
Substrates and products: 4-nitrophenyl beta-D-cellobioside + H2O -> 4-nitrophenol + cellobiose (minimal activity); 4-nitrophenyl beta-D-lactoside + H2O -> 4-nitrophenol + D-lactose; acid-pretreated corn stover + H2O -> ?; avicel + H2O -> ?; cellulose + H2O -> ?
Subunits: x * 39000, endoglucanase-cellobiohydrolase fusion protein, SDS-PAGE
Cloning: expressed as an endoglucanase-cellobiohydrolase fusion protein in Saccharomyces cerevisiae, Yarrowia lipolytica, and Lipomyces starkeyi
Purification: ammonium sulfate precipitation, phenyl Sepharose 6 column chromatography Source 15Q resin column chromatography, and Superdex 75 gel filtration
Names used: CBHI; cellobiohydrolase I

Liu, Y.J.; Liu, S.; Dong, S.; Li, R.; Feng, Y.; Cui, Q. Determination of the native features of the exoglucanase Cel48S from Clostridium thermocellum (2018), Biotechnol. Biofuels, 11, 6-6 .
Organisms: Acetivibrio thermocellus, Acetivibrio thermocellus DSM1313
Substrates and products: avicel + H2O -> ? (100% activity) [Acetivibrio thermocellus, Acetivibrio thermocellus DSM1313]; carboxymethyl cellulose + H2O -> ? [Acetivibrio thermocellus, Acetivibrio thermocellus DSM1313]; cellopentaose + H2O -> ? (about 75% activity compared to Avicel) [Acetivibrio thermocellus, Acetivibrio thermocellus DSM1313]; cellotetraose + H2O -> ? (about 20% activity compared to Avicel) [Acetivibrio thermocellus, Acetivibrio thermocellus DSM1313]; crystalline cellulose + H2O -> ? (preferred substrate) [Acetivibrio thermocellus]; no activity with pectin, xylan, cellobiose and cellotriose [Acetivibrio thermocellus, Acetivibrio thermocellus DSM1313]; phosphoric acid-swollen cellulose + H2O -> ? (about 30% activity compared to Avicel) [Acetivibrio thermocellus]
KM: 6.84 mM for Avicel (at pH 5.7 and 55°C) [Acetivibrio thermocellus]
Function: physiological function (major exoglucanase of the cellulosome) [Acetivibrio thermocellus]
Subunits: x * 66000, SDS-PAGE [Acetivibrio thermocellus]; x * 74268, His12-tagged GH domain, calculated from amino acid sequence [Acetivibrio thermocellus]; x * 74272, catalytic domain, HPLC-Q-TOF mass spectrometry [Acetivibrio thermocellus]
pH optimum: 5.7 [Acetivibrio thermocellus]
pH range: 4.5-7 (more than 85% activity between pH 4.5 and 6.5, about 75% activity at pH 7.0) [Acetivibrio thermocellus]
Temperature optimum: 70 °C [Acetivibrio thermocellus]
Temperature range: 55-80 °C (more than 70% activity between 55 and 80°C) [Acetivibrio thermocellus]
Cloning: expressed in Escherichia coli BL21(DE3) cells [Acetivibrio thermocellus]
Purification: Ni2+ Sepharose column chromatography and Superdex S200 gel filtration [Acetivibrio thermocellus]
Names used: Cel48S [Acetivibrio thermocellus]; exoglucanase [Acetivibrio thermocellus]

Rabinovich, M.L.; Melnik, M.S.; Herner, M.L.; Voznyi, Y.V.; Vasilchenko, L.G. Predominant nonproductive substrate binding by fungal cellobiohydrolase I and implications for activity improvement (2019), Biotechnol. J., 14, e1700712 .
Organisms: Trichoderma reesei
Natural substrates and products: cellulose + H2O -> cellobiose + ?
Substrates and products: 4-methylumbelliferyl beta-cellobioside + H2O -> 4-methylumbelliferone + cellobiose; 4-methylumbelliferyl beta-cellopentaoside + H2O -> 4-methylumbelliferone + cellopentaose; 4-methylumbelliferyl beta-cellotetraoside + H2O -> 4-methylumbelliferone + cellotetraose; 4-methylumbelliferyl beta-cellotrioside + H2O -> 4-methylumbelliferone + cellotriose; 4-trifluoromethylumbelliferyl beta-cellobioside + H2O -> 4-trifluoromethylumbelliferone + cellobiose; 4-trifluoromethylumbelliferyl beta-cellotrioside + H2O -> 4-trifluoromethylumbelliferone + cellotriose
Inhibitors (-): cellobiose
Ki: 0.015 mM for cellobiose (pH and temperature not specified in the publication)
KM: 0.000074 mM for 4-methylumbelliferyl beta-cellopentaoside (at pH 5.0 and 10°C); 0.00015 mM for 4-methylumbelliferyl beta-cellotetraoside (at pH 5.0 and 10°C); 0.004 mM for 4-trifluoromethylumbelliferyl beta-cellotrioside (at pH 5.0 and 10°C); 0.006 mM for 4-methylumbelliferyl beta-cellobioside (at pH 5.0 and 10°C); 0.0073 mM for 4-methylumbelliferyl beta-cellotrioside (at pH 5.0 and 10°C); 0.0125 mM for 4-trifluoromethylumbelliferyl beta-cellobioside (at pH 5.0 and 10°C)
Names used: CBHI; Cel7A; cellobiohydrolase I

Schiano-di-Cola, C.; Rojel, N.; Jensen, K.; Kari, J.; Sorensen, T.H.; Borch, K.; Westh, P. Systematic deletions in the cellobiohydrolase (CBH) Cel7A from the fungus Trichoderma reesei reveal flexible loops critical for CBH activity (2019), J. Biol. Chem., 294, 1807-1815 .
Organisms: Trichoderma reesei
Substrates and products: 4-nitrophenyl beta-lactoside + H2O -> 4-nitrophenol + lactose; avicel + H2O -> ?; azurine-cross-linked hydroxyethylcellulose + H2O -> ?; bacterial microcrystalline cellulose + H2O -> ?; regenerated amorphous cellulose + H2O -> ?
Inhibitors (-): cellobiose (competitive inhibition)
Ki: 0.021 mM for cellobiose (at pH 5.0 and 25°C)
KM: 0.089 mM for 4-nitrophenyl beta-lactoside (at pH 5.0 and 25°C)
kcat: 0.78 s-1 for 4-nitrophenyl beta-lactoside (at pH 5.0 and 25°C)
Thermal stability: 66.9 °C (melting temperature)
Cloning: expressed in Aspergillus oryzae
Names used: CBH; Cel7A; cellobiohydrolase I

Oleson, K.R.; Sprenger, K.G.; Pfaendtner, J.; Schwartz, D.T. Inhibition of the exoglucanase Cel7A by a douglas-fir-condensed tannin (2018), J. Phys. Chem. B, 122, 8665-8674 .
Organisms: Trichoderma reesei
Names used: Cel7A; exoglucanase

Zhang, P.; Chen, M.; Duan, Y.; Huang, R.; Su, R.; Qi, W.; Thielemans, W.; He, Z. Real-time adsorption of exo- and endoglucanases on cellulose effect of pH, temperature, and inhibitors (2018), Langmuir, 34, 13514-13522 .
Organisms: Aspergillus niger
Substrates and products: cellulose + H2O -> ?
Inhibitors (-): cellobiose (effectively inhibited by cellobiose at concentrations of 3000-12000 ppm); the enzyme activity cannot be efficiently inhibited at low D-glucose concentrations
Subunits: x * 57000, SDS-PAGE
Names used: Cel7B; EG I; endoglucanase

Taylor, L.E.; Knott, B.C.; Baker, J.O.; Alahuhta, P.M.; Hobdey, S.E.; Linger, J.G.; Lunin, V.V.; Amore, A.; Subramanian, V.; Podkaminer, K.; Xu, Q.; VanderWall, T.A.; Schuster, L.A.; Chaudhari, Y.B.; Adney, W.S.; Crowley, M.F.; Himmel, M.E.; Decker, S.R.; Beckham, G.T. Engineering enhanced cellobiohydrolase activity (2018), Nat. Commun., 9, 1186 .
Organisms: Talaromyces funiculosus, Trichoderma reesei
Protein: cbh1 (F1CYZ0) [Talaromyces funiculosus]
Substrates and products: 4-nitrophenyl beta-D-lactopyranoside + H2O -> 4-nitrophenol + beta-D-lactopyranose [Trichoderma reesei, Talaromyces funiculosus]; pretreated corn stover + H2O -> ? [Trichoderma reesei, Talaromyces funiculosus]
KM: 2.195 mM for 4-nitrophenyl beta-D-lactopyranoside (at pH 4.0 and 55°C) [Trichoderma reesei]; 2.656 mM for 4-nitrophenyl beta-D-lactopyranoside (at pH 4.0 and 60°C) [Talaromyces funiculosus]
kcat: 0.238 s-1 for 4-nitrophenyl beta-D-lactopyranoside (at pH 4.0 and 55°C) [Trichoderma reesei]; 0.273 s-1 for 4-nitrophenyl beta-D-lactopyranoside (at pH 4.0 and 60°C) [Talaromyces funiculosus]
pH optimum: 4 [Trichoderma reesei, Talaromyces funiculosus]
Temperature optimum: 55 °C [Trichoderma reesei]; 60 °C [Talaromyces funiculosus]
Crystal structure: sitting drop vapor diffusion method, using sodium phosphate monobasic monohydrate and 1.53 M potassium phosphate dibasic pH 4.0 [Talaromyces funiculosus]
Purification: ammonium sulfate precipitation and Source 15Phe column chromatography [Trichoderma reesei, Talaromyces funiculosus]
Names used: CBH [Trichoderma reesei, Talaromyces funiculosus]; Cel7A [Trichoderma reesei, Talaromyces funiculosus]; cellobiohydrolase [Trichoderma reesei, Talaromyces funiculosus]